Melatonin (made or released through Asmt)
Organism: Mus musculus

Receptors in cell-cell communication lists:
- Mtnr1a (Melatonin receptor type 1A): listed by CellChatDB v2; Melatonin signalling; non-protein signaling; PMID 26484897
- Mtnr1b (Melatonin receptor type 1B): listed by CellChatDB v2; Melatonin signalling; non-protein signaling; PMID 26484897